Pathway: alpha-ribazole biosynthesis
Organism: Shewanella piezotolerans (strain WP3 / JCM 13877)

Class: Nucleoside biosynthesis

Sub-pathway: alpha-ribazole from 5,6-dimethylbenzimidazole
Step 1 of 2: Nicotinate-nucleotide--dimethylbenzimidazole phosphoribosyltransferase, gene cobT (swp_0996), UniProt B8CJ37, EC 2.4.2.21
  5,6-dimethylbenzimidazole + nicotinate beta-D-ribonucleotide = alpha-ribazole 5'-phosphate + nicotinate + H(+) [RHEA:11196]
  Function: Catalyzes the synthesis of alpha-ribazole-5'-phosphate from nicotinate mononucleotide (NAMN) and 5,6-dimethylbenzimidazole (DMB).
  Evidence for the pathway: by sequence model
